MNXR196648: phosphonate O-methyltransferase

Reaction: S-adenosyl-L-homocysteine + A53868 + H(+) = S-adenosyl-L-methionine + desmethyl dehydrophos
Mass and charge balanced.
Compounds:
- S-adenosyl-L-homocysteine (MNXM1102167; chebi:57856), C14H20N6O5S, charge 0, SMILES NC1=NC=NC2=C1N=CN2[C@@H]1O[C@H](CSCC[C@H]([NH3+])C(=O)[O-])[C@@H](O)[C@H]1O
- A53868 (MNXM1368672; seedM:cpd23668), C11H21N3O5P, charge -1, SMILES C=C([N-]C(=O)[C@H](CC(C)C)NC(=O)C[NH3+])P(=O)([O-])OC
- H(+) (MNXM1; mnx:PROTON), H, charge 1, SMILES [H+]
- S-adenosyl-L-methionine (MNXM1363767; chebi:59789), C15H23N6O5S, charge 1, SMILES C[S+](CC[C@H]([NH3+])C(=O)[O-])C[C@H]1O[C@@H](N2C=NC3=C2N=CN=C3N)[C@H](O)[C@@H]1O
- desmethyl dehydrophos (MNXM1364668; seedM:cpd23667), C10H19N3O5P, charge -1, SMILES C=C([N-]C(=O)[C@H](CC(C)C)NC(=O)C[NH3+])P(=O)([O-])O
EC numbers: 2.1.1.-; 2.1.1.M5

The same reaction in each source database:
- ModelSEED rxn22315 (phosphonate O-methyltransferase; RXN-12013.c): S-Adenosyl-L-methionine + desmethyl dehydrophos = S-Adenosyl-homocysteine + H+ + A53868
